MNXR169238: reaction in the MetaNetX namespace

Reaction: 1,2-didodecanoyl-3-beta-D-galactosyl-sn-glycerol (MNXM163073) + H2O (WATER) = dodecanoyl-3-beta-D-galactosyl-sn-glycerol (MNXM163359) + dodecanoate (MNXM402)
Not balanced or not checked.
Compounds:
- 1,2-didodecanoyl-3-beta-D-galactosyl-sn-glycerol (MNXM163073; chebi:90340), C33H62O10, charge 0, SMILES CCCCCCCCCCCC(=O)OC[C@H](CO[C@@H]1O[C@H](CO)[C@H](O)[C@H](O)[C@H]1O)OC(=O)CCCCCCCCCCC
- H2O (WATER; mnx:WATER), H2O, charge 0, SMILES [H]O[H]
- dodecanoyl-3-beta-D-galactosyl-sn-glycerol (MNXM163359; chebi:90515), C9H16O8*2, charge 0, SMILES [*]OC[C@H](CO[C@@H]1O[C@H](CO)[C@H](O)[C@H](O)[C@H]1O)O[*]
- dodecanoate (MNXM402; chebi:18262), C12H23O2, charge -1, SMILES CCCCCCCCCCCC(=O)[O-]

The same reaction in each source database:
- Rhea 48540: 1,2-didodecanoyl-3-beta-D-galactosyl-sn-glycerol + H2O = dodecanoyl-3-beta-D-galactosyl-sn-glycerol + dodecanoate + H(+)
